Reactions and enzymes of one metabolic pathway
- preQ1 synthase (EC 1.7.1.13) [Escherichia coli K-12 queF; Bacillus subtilis subsp. subtilis str. 168 queF]: 7-aminomethyl-7-carbaguanine + 2 NADP+ = 7-cyano-7-carbaguanine + 2 NADPH + 2 H+
   note: natural substrates
   ids: KEGG R07605; MetaCyc RXN0-4022; SABIO-RK 13537; BRENDA BR48717
- epoxyqueuosine reductase (EC 1.17.99.6) [Escherichia coli K-12 queG; Bacillus subtilis subsp. subtilis str. 168 queG]: queuosine34 in tRNA + acceptor + H2O = epoxyqueuosine34 in tRNA + reduced acceptor
   note: natural substrates, generic, nucleotide
   ids: MetaCyc RXN-12104; BRENDA BR51178
- tRNA-guanosine34 preQ1 transglycosylase (EC 2.4.2.29) [Escherichia coli K-12 tgt; Bacillus subtilis subsp. subtilis str. 168 tgt]: guanine34 in tRNA + preQ1 = 7-aminomethyl-7-deazaguanosine34 in tRNA + guanine
   note: natural substrates, nucleotide
   ids: MetaCyc RXN0-1321
- S-adenosylmethionine:tRNA ribosyltransferase-isomerase (EC 2.4.99.17) [Escherichia coli K-12 queA; Bacillus subtilis subsp. subtilis str. 168 queA]: S-adenosyl-L-methionine + 7-aminomethyl-7-deazaguanosine34 in tRNA = epoxyqueuosine34 in tRNA + adenine + L-methionine + H+
   note: natural substrates, nucleotide
   ids: MetaCyc RXN0-1342
Gene names in square brackets are Swiss-Prot proteins with that EC number.

Pathway: queuosine biosynthesis I (de novo) (MetaCyc pathway; reactions matched in BKMS-react)